MNXR191802: reaction in the MetaNetX namespace

Reaction: (S)-malyl alpha-D-glucosaminide + ATP + L-cysteine = H(+) + ADP + bacillithiol + phosphate
Mass and charge balanced.
Compounds:
- (S)-malyl alpha-D-glucosaminide (MNXM1092994; chebi:64871), C10H16NO9, charge -1, SMILES [NH3+][C@H]1[C@@H](O[C@@H](CC(=O)[O-])C(=O)[O-])O[C@H](CO)[C@@H](O)[C@@H]1O
- ATP (MNXM3; chebi:30616), C10H12N5O13P3, charge -4, SMILES NC1=NC=NC2=C1N=CN2[C@@H]1O[C@H](COP(=O)([O-])OP(=O)([O-])OP(=O)([O-])[O-])[C@@H](O)[C@H]1O
- L-cysteine (MNXM738068; chebi:35235), C3H7NO2S, charge 0, SMILES [NH3+][C@@H](CS)C(=O)[O-]
- H(+) (MNXM1; mnx:PROTON), H, charge 1, SMILES [H+]
- ADP (MNXM40333; chebi:456216), C10H12N5O10P2, charge -3, SMILES NC1=NC=NC2=C1N=CN2[C@@H]1O[C@H](COP(=O)([O-])OP(=O)([O-])[O-])[C@@H](O)[C@H]1O
- bacillithiol (MNXM43231; chebi:64876), C13H21N2O10S, charge -1, SMILES [NH3+][C@@H](CS)C(=O)N[C@H]1[C@@H](O[C@@H](CC(=O)[O-])C(=O)[O-])O[C@H](CO)[C@@H](O)[C@@H]1O
- phosphate (MNXM9; chebi:43474), HO4P, charge -2, SMILES [H]OP(=O)([O-])[O-]
EC numbers: 6.3.1.M5

The same reaction in each source database:
- MetaCyc RXN8J2-3: ATP + (S)-malyl alpha-D-glucosaminide + L-cysteine => ADP + phosphate + bacillithiol + H+
